dimethyl succinate
Homo sapiens, Comparative Toxicogenomics Database, MeSH C056451

Effects on cell and tissue processes:
- dimethyl succinate results in increased negative regulation of double-strand break repair via homologous recombination, in Kidney, Cell Line, Tumor (PMID 30013182)
- [dimethyl succinate results in increased negative regulation of double-strand break repair via homologous recombination] which results in increased susceptibility to olaparib, in Kidney, Cell Line, Tumor (PMID 30013182)
- [dimethyl succinate results in increased negative regulation of double-strand break repair via homologous recombination] which results in increased susceptibility to talazoparib, in Kidney, Cell Line, Tumor (PMID 30013182)
- KDM4A inhibits the reaction [dimethyl succinate results in increased negative regulation of double-strand break repair via homologous recombination], in Kidney, Cell Line, Tumor (PMID 30013182)
